RPT4 (SGD:S000005785)
GO-CAM causal activity model. Organism: Saccharomyces cerevisiae S288C.

Annotated activities:
- RPT4 has ATP hydrolysis activity [PMID 11590019]
- RPT4 acts in positive regulation of transcription elongation by RNA polymerase II [PMID 11389845]
- RPT4 acts in proteasome regulatory particle assembly [PMID 19412160]
- RPT4 acts in nucleotide-excision repair [PMID 11410533]
- RPT4 acts in positive regulation of RNA polymerase II transcription preinitiation complex assembly [PMID 19843524]
- RPT4 acts in ERAD pathway [PMID 18174173]
- RPT4 has protein domain specific binding [PMID 11418596]
- RPT4 has ubiquitin protein ligase binding; input UFD4 [PMID 12447385]
Other statements:
- RPT4 (located in nucleus) [PMID 10419517]
- RPT4 (part of proteasome regulatory particle, base subcomplex) [PMID 9741626]